BTG2 (BTG family, member 2)
Signalling relations curated in SPIKE. Organism: Homo sapiens.

Upstream: MIR21 inhibits (-) BTG2. fluorescence intensity [Liu 2009, PMID 19546886] [Frankel 2008, PMID 17991735]
Upstream: MIR132 inhibits (-) BTG2 by mrna stability [Alvarez-Saavedra 2011, PMID 21118894]
Upstream: TP53 activates (+) BTG2 by transcription regulation [Guardavaccaro 2000, PMID 10669755] [Rouault 1996, PMID 8944033]
Upstream: RARA regulates (effect not stated) BTG2 by transcription regulation [Donato 2007, PMID 17234770]
Upstream: RARA activates (+) BTG2 by transcription regulation [Donato 2007, PMID 17234770]
Downstream: BTG2 inhibits (-) PER1 by mrna stability [Alvarez-Saavedra 2011, PMID 21118894]
Downstream: BTG2 inhibits (-) CCND1 [Guardavaccaro 2000, PMID 10669755]
Interacts with: CNOT1 (Y2H) [PMID 17145710, 17353931]; PRMT1 (IP) [PMID 16713569]; CNOT6L (Y2H) [PMID 17145710, 17353931]; POPDC2 (Y2H) [PMID 18337750]